vanillin
Rattus norvegicus, Comparative Toxicogenomics Database, MeSH C100058

Vanillin results in increased expression of protein:
- Alb (PMID 22317828)

Vanillin results in increased activity of protein:
- Gpt (PMID 22317828)

Interactions in context:
- vanillin inhibits the reaction [[Fructose co-treated with Streptozocin] results in increased expression of ACHE protein] (PMID 33823243)
- [Tartrazine co-treated with vanillin] results in increased expression of ALB protein (PMID 22317828)
- vanillin inhibits the reaction [Cisplatin results in increased activity of CASP3 protein] (PMID 29216766)
- vanillin inhibits the reaction [Methotrexate results in increased activity of CASP3 protein] (PMID 29216766)
- vanillin inhibits the reaction [[Fructose co-treated with Streptozocin] results in decreased activity of CAT protein] (PMID 33823243)
- vanillin inhibits the reaction [Cisplatin results in increased expression of CST3 protein] (PMID 29216766)
- vanillin inhibits the reaction [Methotrexate results in increased expression of CST3 protein] (PMID 29216766)
- vanillin inhibits the reaction [Cisplatin results in increased expression of FASLG protein] (PMID 29216766)
- vanillin inhibits the reaction [Methotrexate results in increased expression of FASLG protein] (PMID 29216766)
- [Tartrazine co-treated with vanillin] results in increased activity of GPT protein (PMID 22317828)
- vanillin inhibits the reaction [Cisplatin results in increased expression of IL18 protein] (PMID 29216766)
- vanillin inhibits the reaction [Methotrexate results in increased expression of IL18 protein] (PMID 29216766)
- vanillin inhibits the reaction [Cisplatin results in increased expression of LCN2 protein] (PMID 29216766)
- vanillin inhibits the reaction [Methotrexate results in increased expression of LCN2 protein] (PMID 29216766)
- vanillin inhibits the reaction [Cisplatin results in increased expression of NOS2 protein] (PMID 29216766)
- vanillin inhibits the reaction [Methotrexate results in increased expression of NOS2 protein] (PMID 29216766)
- vanillin inhibits the reaction [Cisplatin results in increased expression of RELA protein] (PMID 29216766)
- vanillin inhibits the reaction [Methotrexate results in increased expression of RELA protein] (PMID 29216766)
- vanillin inhibits the reaction [Cisplatin results in increased expression of TNF protein] (PMID 29216766)
- vanillin inhibits the reaction [Methotrexate results in increased expression of TNF protein] (PMID 29216766)

Effects on cell and tissue processes:
- vanillin inhibits the reaction [[[Fructose co-treated with Streptozocin] results in increased negative regulation of phosphatase activity] which results in decreased 5'-nucleotidase activity], in Testis (PMID 33823243)
- [Tartrazine co-treated with vanillin] results in increased alkaline phosphatase activity, in Serum (PMID 22317828)
- vanillin results in increased alkaline phosphatase activity, in Serum (PMID 22317828)
- vanillin inhibits the reaction [[[Fructose co-treated with Streptozocin] results in increased positive regulation of hydrolase activity] which results in increased amylase activity], in Testis (PMID 33823243)
- [Tartrazine co-treated with vanillin] affects creatinine metabolic process, in Serum (PMID 22317828)
- [[Tartrazine co-treated with vanillin] affects creatinine metabolic process] which results in increased abundance of Creatinine, in Serum (PMID 22317828)
- vanillin affects creatinine metabolic process, in Serum (PMID 22317828)
- [vanillin affects creatinine metabolic process] which results in increased abundance of Creatinine, in Serum (PMID 22317828)
- vanillin inhibits the reaction [[Cisplatin affects creatinine metabolic process] which results in increased abundance of Creatinine], in Serum (PMID 29216766)
- vanillin inhibits the reaction [[Methotrexate affects creatinine metabolic process] which results in increased abundance of Creatinine], in Serum (PMID 29216766)
- vanillin inhibits the reaction [[[Fructose co-treated with Streptozocin] results in increased regulation of glucose-6-phosphatase activity] which results in increased glucose-6-phosphatase activity], in Testis (PMID 33823243)
- [Tartrazine co-treated with vanillin] affects glutathione metabolic process, in Blood (PMID 22317828)
- [Tartrazine co-treated with vanillin] affects glutathione metabolic process, in Liver (PMID 22317828)
- [[Tartrazine co-treated with vanillin] affects glutathione metabolic process] which results in decreased abundance of Glutathione, in Blood (PMID 22317828)
- [[Tartrazine co-treated with vanillin] affects glutathione metabolic process] which results in decreased abundance of Glutathione, in Liver (PMID 22317828)
- vanillin affects glutathione metabolic process, in Blood (PMID 22317828)
- vanillin affects glutathione metabolic process, in Liver (PMID 22317828)
- [vanillin affects glutathione metabolic process] which results in decreased abundance of Glutathione, in Blood (PMID 22317828)
- [vanillin affects glutathione metabolic process] which results in decreased abundance of Glutathione, in Liver (PMID 22317828)
- vanillin inhibits the reaction [[Fructose co-treated with Streptozocin] results in increased glutathione metabolic process], in Testis (PMID 33823243)
- vanillin inhibits the reaction [[[Fructose co-treated with Streptozocin] results in increased glutathione metabolic process] which results in decreased abundance of Glutathione], in Testis (PMID 33823243)
- [Tartrazine co-treated with vanillin] results in decreased glutathione transferase activity, in Blood (PMID 22317828)
- [Tartrazine co-treated with vanillin] results in decreased glutathione transferase activity, in Liver (PMID 22317828)
- vanillin results in decreased glutathione transferase activity, in Blood (PMID 22317828)
- vanillin results in decreased glutathione transferase activity, in Liver (PMID 22317828)
- vanillin inhibits the reaction [[Fructose co-treated with Streptozocin] results in increased glycogen metabolic process], in Testis (PMID 33823243)
- vanillin inhibits the reaction [[[Fructose co-treated with Streptozocin] results in increased glycogen metabolic process] which results in decreased abundance of Glycogen], in Testis (PMID 33823243)
- vanillin inhibits the reaction [[[Fructose co-treated with Streptozocin] results in increased positive regulation of transferase activity] which results in increased glycogen phosphorylase activity], in Testis (PMID 33823243)
- [Tartrazine co-treated with vanillin] results in increased L-alanine:2-oxoglutarate aminotransferase activity, in Serum (PMID 22317828)
- vanillin results in increased L-alanine:2-oxoglutarate aminotransferase activity, in Serum (PMID 22317828)
- [vanillin results in increased L-alanine:2-oxoglutarate aminotransferase activity] which results in increased activity of GPT protein, in Serum (PMID 22317828)
- [Tartrazine co-treated with vanillin] results in increased L-aspartate:2-oxoglutarate aminotransferase activity, in Serum (PMID 22317828)
- [[Tartrazine co-treated with vanillin] results in increased L-aspartate:2-oxoglutarate aminotransferase activity] which results in increased activity of GPT protein, in Serum (PMID 22317828)
- vanillin results in increased L-aspartate:2-oxoglutarate aminotransferase activity, in Serum (PMID 22317828)
- vanillin inhibits the reaction [[Cisplatin affects lipid catabolic process] which results in increased abundance of Malondialdehyde], in Kidney (PMID 29216766)
- vanillin inhibits the reaction [[Methotrexate affects lipid catabolic process] which results in increased abundance of Malondialdehyde], in Kidney (PMID 29216766)
- vanillin inhibits the reaction [[Fructose co-treated with Streptozocin] results in increased lipid oxidation], in Testis (PMID 33823243)
- vanillin inhibits the reaction [[[Fructose co-treated with Streptozocin] results in increased lipid oxidation] which results in increased abundance of Malondialdehyde], in Testis (PMID 33823243)
- vanillin inhibits the reaction [Iron results in increased membrane lipid catabolic process], in Microsomes, Liver (PMID 1697820)
- vanillin inhibits the reaction [Cisplatin results in increased necrotic cell death], in Kidney Tubules (PMID 29216766)
- vanillin inhibits the reaction [Methotrexate results in increased necrotic cell death], in Kidney Tubules (PMID 29216766)
- vanillin inhibits the reaction [[Fructose co-treated with Streptozocin] results in increased negative regulation of phosphatase activity], in Testis (PMID 33823243)
- vanillin inhibits the reaction [[[Fructose co-treated with Streptozocin] results in increased negative regulation of phosphatase activity] which results in decreased nucleoside triphosphate diphosphatase activity], in Testis (PMID 33823243)
- vanillin inhibits the reaction [[Fructose co-treated with Streptozocin] results in increased negative regulation of superoxide dismutase activity], in Testis (PMID 33823243)
- vanillin inhibits the reaction [[Fructose co-treated with Streptozocin] results in increased positive regulation of ATP-dependent activity], in Testis (PMID 33823243)
- vanillin inhibits the reaction [[Fructose co-treated with Streptozocin] results in increased positive regulation of fructose 1,6-bisphosphate 1-phosphatase activity], in Testis (PMID 33823243)
- vanillin inhibits the reaction [[Fructose co-treated with Streptozocin] results in increased positive regulation of hydrolase activity], in Testis (PMID 33823243)
- vanillin inhibits the reaction [[Fructose co-treated with Streptozocin] results in increased positive regulation of lipase activity], in Testis (PMID 33823243)
- vanillin inhibits the reaction [[Fructose co-treated with Streptozocin] results in increased positive regulation of nitric oxide biosynthetic process], in Testis (PMID 33823243)
- vanillin inhibits the reaction [[Fructose co-treated with Streptozocin] results in increased positive regulation of transferase activity], in Testis (PMID 33823243)
- vanillin inhibits the reaction [[Fructose co-treated with Streptozocin] results in increased regulation of glucose-6-phosphatase activity], in Testis (PMID 33823243)
- [Tartrazine co-treated with vanillin] results in decreased superoxide dismutase activity, in Blood (PMID 22317828)
- [Tartrazine co-treated with vanillin] results in decreased superoxide dismutase activity, in Liver (PMID 22317828)
- vanillin results in decreased superoxide dismutase activity, in Blood (PMID 22317828)
- vanillin results in decreased superoxide dismutase activity, in Liver (PMID 22317828)
- [anethole affects urea metabolic process] which results in increased abundance of vanillin, in Serum (PMID 22317828)
- [Tartrazine co-treated with vanillin] affects urea metabolic process, in Serum (PMID 22317828)
- [[Tartrazine co-treated with vanillin] affects urea metabolic process] which results in increased abundance of Urea, in Serum (PMID 22317828)
- vanillin affects urea metabolic process, in Serum (PMID 22317828)
